L-histidine degradation into L-glutamate in Yersinia pestis bv. Antiqua (strain Nepal516)

Class: Amino-acid degradation

Sub-pathway: N-formimidoyl-L-glutamate from L-histidine
Step 2 of 3: Urocanate hydratase, gene hutU (YPN_3665), UniProt Q1CDD8, EC 4.2.1.49
  4-imidazolone-5-propanoate = trans-urocanate + H2O [RHEA:13101]
  Cofactors: NAD(+)
  Location: Cytoplasm
  Function: Catalyzes the conversion of urocanate to 4-imidazolone-5-propionate.
  Evidence for the pathway: by sequence model
Step 3 of 3: Imidazolonepropionase, gene hutI (YPN_1452), UniProt Q1CJP8, EC 3.5.2.7
  4-imidazolone-5-propanoate + H2O = N-formimidoyl-L-glutamate [RHEA:23660]
  Cofactors: Zn(2+), Fe(3+)
  Location: Cytoplasm
  Function: Catalyzes the hydrolytic cleavage of the carbon-nitrogen bond in imidazolone-5-propanoate to yield N-formimidoyl-L-glutamate. It is the third step in the universal histidine degradation pathway.
  Evidence for the pathway: by sequence model
